SynGO synapse annotation of Akap9
Organism: Rattus norvegicus
Type: Gene Ontology causal activity model
Rationale: Yotiao is a protein that interacts with the NMDA receptor subunit NR1 (Fig.3). The protein is membrane associated and enriched in postsynaptic densities obtained after biochemical fractionation of the rat brain (Fig.5). Immunolabeling of Yotiao and NR1 show colocalizing immunoreactivity in somatodendritic puncta in pyramidal neurons of the rat cerebral cortex (Fig.7). 13/6/2017 Pim - The yotiao protein comes from the Akap9 gene. There is no reviewed rat sequence in Uniprot. There is a fragment (~350 aa) in Uniprot that bears the name Yotiao, but this seems to be a partial fragment. I selected full length Akap9 for annotation. - Paper shows (1) localization to PSD and (2) interaction with NR1 but does not show direct interaction with NR1 at the PSD. Therefore the evidenced term is PSD, and later a inferred annotation to 'extrinsic component of postsynaptic density membrane (GO:0099147)' will be added.. Experimental description: From M&M section: - The original human yotiao cDNA fragment, clone A1.7, was used as a hybridization probe to obtain from a 5 -Stretch Plus human brain cDNA phage library (Clontech) further clones (3-1, 9-1, 21-1, 25-1, and 25-2) that encompassed residues 138-1642 of the putative yotiao protein. -Brain immunohistochemistry was performed on Vibratome-cut 50 m floating brain sections from Sprague Dawley rats ( 6 weeks of age). -Subcellular fractions of whole rat brain were prepared as described (Huttner et al., 1983). 10/8/2017 Pim - PPI is shown with human Yotiao and **unknown species** NR1 proteins.
Gene products: Akap9

Annotated activities:
1. activity of Akap9 [cell fractionation, confocal microscopy, direct assay, immunodetection assay, qualitative western immunoblotting: PMID 9482789]
   occurs in: extrinsic component of postsynaptic density membrane (part of neocortex) [PMID 9482789]
2. activity of Akap9 [cell fractionation, confocal microscopy, direct assay, immunodetection assay, qualitative western immunoblotting: PMID 9482789]
   occurs in: extrinsic component of postsynaptic density membrane (part of hippocampal formation) [PMID 9482789]